Set: MICROSPOROCYTE
Species: Arabidopsis thaliana
Database: PlantGSEA
Description: PO:0020047 microsporocyte
Authors: TAIR workers
Collection: PO

Genes (15):
KRP6, PGA4, PIP5K4, SWA1, RHF1A, DMC1, AT2G16210, BAM1, TDF1, AGO9, SOL1, PRF4, BAM2, PRF5, TPD1
